Type: complex
Organism: Homo sapiens

Curated causal relations that act on it:
1. COPS2 (COP9 signalosome complex subunit 2) is a component of [this complex].
  Evidence (PMID 18850735; Homo sapiens): The COP9 signalosome (CSN) is a multiprotein complex that plays a critical role in diverse cellular and developmental processes in various eukaryotic organisms. we have performed a comprehensive proteomic analysis of the human CSN complex using a new purification method and quantitative mass spectrometry. Purification of the human CSN complex from a stable 293 cell line expressing N-terminal HBTH-tagged CSN5 subunit was achieved by high-affinity streptavidin binding with TEV cleavage elution.
2. COPS3 (COP9 signalosome complex subunit 3) is a component of [this complex].
  Evidence (PMID 18850735; Homo sapiens): The COP9 signalosome (CSN) is a multiprotein complex that plays a critical role in diverse cellular and developmental processes in various eukaryotic organisms. we have performed a comprehensive proteomic analysis of the human CSN complex using a new purification method and quantitative mass spectrometry. Purification of the human CSN complex from a stable 293 cell line expressing N-terminal HBTH-tagged CSN5 subunit was achieved by high-affinity streptavidin binding with TEV cleavage elution.
3. COPS4 (COP9 signalosome complex subunit 4) is a component of [this complex].
  Evidence (PMID 18850735; Homo sapiens): The COP9 signalosome (CSN) is a multiprotein complex that plays a critical role in diverse cellular and developmental processes in various eukaryotic organisms. we have performed a comprehensive proteomic analysis of the human CSN complex using a new purification method and quantitative mass spectrometry. Purification of the human CSN complex from a stable 293 cell line expressing N-terminal HBTH-tagged CSN5 subunit was achieved by high-affinity streptavidin binding with TEV cleavage elution.
4. COPS5 (COP9 signalosome complex subunit 5) is a component of [this complex].
  Evidence (PMID 18850735; Homo sapiens): The COP9 signalosome (CSN) is a multiprotein complex that plays a critical role in diverse cellular and developmental processes in various eukaryotic organisms. we have performed a comprehensive proteomic analysis of the human CSN complex using a new purification method and quantitative mass spectrometry. Purification of the human CSN complex from a stable 293 cell line expressing N-terminal HBTH-tagged CSN5 subunit was achieved by high-affinity streptavidin binding with TEV cleavage elution.
5. COPS6 (COP9 signalosome complex subunit 6) is a component of [this complex].
  Evidence (PMID 18850735; Homo sapiens): The COP9 signalosome (CSN) is a multiprotein complex that plays a critical role in diverse cellular and developmental processes in various eukaryotic organisms. we have performed a comprehensive proteomic analysis of the human CSN complex using a new purification method and quantitative mass spectrometry. Purification of the human CSN complex from a stable 293 cell line expressing N-terminal HBTH-tagged CSN5 subunit was achieved by high-affinity streptavidin binding with TEV cleavage elution.
6. COPS7A (COP9 signalosome complex subunit 7a) is a component of [this complex].
  Evidence (PMID 18850735; Homo sapiens): The COP9 signalosome (CSN) is a multiprotein complex that plays a critical role in diverse cellular and developmental processes in various eukaryotic organisms. we have performed a comprehensive proteomic analysis of the human CSN complex using a new purification method and quantitative mass spectrometry. Purification of the human CSN complex from a stable 293 cell line expressing N-terminal HBTH-tagged CSN5 subunit was achieved by high-affinity streptavidin binding with TEV cleavage elution.
7. COPS8 (COP9 signalosome complex subunit 8) is a component of [this complex].
  Evidence (PMID 18850735; Homo sapiens): The COP9 signalosome (CSN) is a multiprotein complex that plays a critical role in diverse cellular and developmental processes in various eukaryotic organisms. we have performed a comprehensive proteomic analysis of the human CSN complex using a new purification method and quantitative mass spectrometry. Purification of the human CSN complex from a stable 293 cell line expressing N-terminal HBTH-tagged CSN5 subunit was achieved by high-affinity streptavidin binding with TEV cleavage elution.
8. GPS1 (COP9 signalosome complex subunit 1) is a component of [this complex].
  Evidence (PMID 18850735; Homo sapiens): The COP9 signalosome (CSN) is a multiprotein complex that plays a critical role in diverse cellular and developmental processes in various eukaryotic organisms. we have performed a comprehensive proteomic analysis of the human CSN complex using a new purification method and quantitative mass spectrometry. Purification of the human CSN complex from a stable 293 cell line expressing N-terminal HBTH-tagged CSN5 subunit was achieved by high-affinity streptavidin binding with TEV cleavage elution.

Regulated entity: COP9 signalosome variant 1
Identifier: SIGNOR-C489
Members: COPS2, GPS1, COPS6, COPS5, COPS8, COPS4, COPS7A, COPS3